Variations on aerobic methionine salvage pathway
Metabolic Regulation as a Consequence of Anaerobic 5-Methylthioadenosine Recycling in Rhodospirillum rubrum. Justin A. North, et al. mBio. 2016 Jul-Aug;7(4):e00855-16. PMC4958253, F1

Variations on aerobic methionine salvage pathway. K. pneumoniae is shown with black arrows as a reference, B. subtilis variations are shown in blue, the R. rubrum MTA-isoprenoid shunt is shown in green, and the Tetrahymena sp. mtnBD fusion gene is shown in orange. Gene designations are given in italics for each enzyme (letters) in the pathways; numbers correspond to pathway compounds.
